Left side:
- N-acetyl-D-galactosamine 6-phosphate [N-acetyl-D-galactosamine 6-phosphate(2−)]: CHEBI:71673; formula C8H14NO9P, charge -2; SMILES CC(=O)N[C@H]1C(O)O[C@H](COP(=O)([O-])[O-])[C@H](O)[C@@H]1O
- H2O [water]: CHEBI:15377; formula H2O, charge 0; SMILES O
Right side:
- D-galactosamine 6-phosphate [D-galactosamine 6-phosphate(1−)]: CHEBI:71674; formula C6H13NO8P, charge -1; SMILES [NH3+][C@H]1C(O)O[C@H](COP(=O)([O-])[O-])[C@H](O)[C@@H]1O
- acetate: CHEBI:30089; formula C2H3O2, charge -1; SMILES CC(=O)[O-]
Reaction SMILES (left to right): CC(=O)N[C@H]1C(O)O[C@H](COP(=O)([O-])[O-])[C@H](O)[C@@H]1O.[H]O[H]>>[NH3+][C@H]1C(O)O[C@H](COP(=O)([O-])[O-])[C@H](O)[C@@H]1O.CC(=O)[O-]
Status: approved, chemically balanced.

Enzymes curated in Swiss-Prot (3 proteins, 3 organisms):
- Shewanella sp. (strain ANA-3): agaAII, N-acetylgalactosamine-6-phosphate deacetylase (A0KYQ5; experimental; PMID:22711537)
- Escherichia coli (strain K12): agaA, Putative N-acetylgalactosamine-6-phosphate deacetylase (P42906; by similarity)
- Escherichia coli O157:H7: agaA, N-acetylgalactosamine-6-phosphate deacetylase (Q8XAC3; curator inference; PMID:23634833)

Literature: PMID:22711537

These participants make up RHEA:18149: N-acetyl-D-galactosamine 6-phosphate + H2O = D-galactosamine 6-phosphate + acetate
Gene Ontology function: GO:0047419 N-acetylgalactosamine-6-phosphate deacetylase activity
Cross-references: MetaCyc 3.5.1.80-RXN; KEGG R05168
